geniposidic acid
Rattus norvegicus, Comparative Toxicogenomics Database, MeSH C058966

Geniposidic acid results in increased expression of protein:
- Cyp19a1, Star (PMID 29899696)

Geniposidic acid results in decreased expression of protein:
- Esr1 (PMID 29899696)

Effects on cell and tissue processes:
- FSHR protein affects the reaction [geniposidic acid results in increased positive regulation of estradiol secretion], in Granulosa Cells (PMID 29899696)
- geniposidic acid results in increased positive regulation of estradiol secretion, in Granulosa Cells (PMID 29899696)
